# 3,4-Dihydroxyphenylpropanoate
KEGG compound C10447
Also called: Dihydrocaffeic acid; 3,4-Dihydroxyphenylpropionic acid; 3-(3,4-Dihydroxyphenyl)propanoate

Properties
Formula: C9H10O4
Exact mass: 182.0579
Mol weight: 182.17

Reactions
3,4-Dihydroxy-L-phenylalanine + NADH + H+ <=> 3,4-Dihydroxyphenylpropanoate + NAD+ + Ammonia (R08846, EC 4.3.1.22)
3,4-Dihydroxyphenylpropanoate <=> (R)-3-(3,4-Dihydroxyphenyl)lactate (R08847)
Dihydrocaffeoyl-CoA + Caffeate <=> 3,4-Dihydroxyphenylpropanoate + Caffeoyl-CoA (R11206, EC 2.8.3.23)
3-Hydroxyphloretin + H2O <=> 3,4-Dihydroxyphenylpropanoate + Phloroglucinol (R13082, EC 3.7.1.4)

Pathways
Tyrosine metabolism (map00350)
Degradation of flavonoids (map00946)
Metabolic pathways (map01100)

Modules
Flavone degradation, luteolin/apigenin => DHCA/phloretate (M00967)

Classification
Dietary phytochemicals [br08012.html] > Flavonoids

Cross-references
CAS: 1078-61-1
PubChem: 12630
ChEBI: 48400
KNApSAcK: C00002735
J-GLOBAL: J12.480J
